DUMP biosynthesis in Colwellia psychrerythraea (strain 34H / ATCC BAA-681) (Vibrio psychroerythus)

Class: Pyrimidine metabolism

Sub-pathway: dUMP from dCTP (dUTP route)
Step 1 of 2: dCTP deaminase, gene dcd (CPS_2837), UniProt Q480H7, EC 3.5.4.13
  dCTP + H2O + H(+) = dUTP + NH4(+) [RHEA:22680]
  Evidence for the pathway: by sequence model
